MNXR196346: 1-O-sinapoyl-beta-D-glucose:delphinidin-3-O-beta-D-glucoside 5-O-beta-D-glucosyltransferase

Reaction: 1-O-(trans-sinapoyl)-beta-D-glucose + delphinidin 3-O-beta-D-glucoside = delphinidin 3,5-bis-O-beta-D-glucoside + H(+) + (E)-sinapate
Mass and charge balanced.
Compounds:
- 1-O-(trans-sinapoyl)-beta-D-glucose (MNXM1106720; chebi:16546), C17H22O10, charge 0, SMILES COC1=CC(/C=C/C(=O)O[C@@H]2O[C@H](CO)[C@@H](O)[C@H](O)[C@H]2O)=CC(OC)=C1O
- delphinidin 3-O-beta-D-glucoside (MNXM1368204; chebi:144776), C21H20O12, charge 0, SMILES [O-]C1=C2C=C(O[C@@H]3O[C@H](CO)[C@@H](O)[C@H](O)[C@H]3O)C(C3=CC(O)=C(O)C(O)=C3)=[O+]C2=CC(O)=C1
- delphinidin 3,5-bis-O-beta-D-glucoside (MNXM1371155; chebi:77838), C27H30O17, charge 0, SMILES [O-]C1=CC(O[C@@H]2O[C@H](CO)[C@@H](O)[C@H](O)[C@H]2O)=C2C=C(O[C@@H]3O[C@H](CO)[C@@H](O)[C@H](O)[C@H]3O)C(C3=CC(O)=C(O)C(O)=C3)=[O+]C2=C1
- H(+) (MNXM1; mnx:PROTON), H, charge 1, SMILES [H+]
- (E)-sinapate (MNXM726760; chebi:30023), C11H11O5, charge -1, SMILES COC1=CC(/C=C/C(=O)[O-])=CC(OC)=C1O
EC numbers: 2.4.1.299 (cyanidin 3-O-glucoside 5-O-glucosyltransferase (acyl-glucose))

The same reaction in each source database:
- KEGG R10299 (1-O-sinapoyl-beta-D-glucose:delphinidin-3-O-beta-D-glucoside 5-O-beta-D-glucosyltransferase): Delphinidin 3-O-glucoside + 1-O-Sinapoyl-beta-D-glucose <=> Delphinidin 3,5-diglucoside + Sinapate
